Gene expressions in the fatty acid biosynthesis pathway (Ko00061) in response to Bgt infection
Glycerol-Induced Powdery Mildew Resistance in Wheat by Regulating Plant Fatty Acid Metabolism, Plant Hormones Cross-Talk, and Pathogenesis-Related Genes. Yinghui Li, et al. Int J Mol Sci. 2020 Jan;21(2):673. PMC7013599, Figure 4

Gene expressions in the fatty acid biosynthesis pathway (Ko00061) in response to Bgt infection. The red color indicates gene expression induction by Bgt; the green color indicates gene expression reduction by Bgt.

Automatic matches of the figure's words to Homo sapiens gene names (unchecked): FASN, FAH, FAS, FES, FBL
